Operon: yihD
Organism: Escherichia coli K-12 MG1655
Source: RegulonDB 14.5
Location: 4042069-4042338, forward strand
Promoter sequences: the transcription start is the capital letter

Genes in order:
1. yihD (b3858): DUF1040 domain-containing protein YihD

Transcription units:
- yihD, from promoter yihDp, start -20 from yihD, sequence atcagattcaccgatatcgcctcttttattgtgggattgaccctgctaacgtgtctgtctCaagagtaaggagcatcacta. Weak evidence.
